# KMT2B (lysine methyltransferase 2B)

Organism: Homo sapiens
Source: CollecTRI2
Regulator class: DNA-binding transcription factor
Content: signed links from curated resources and from text mining of abstracts (ExTRI2); counts in brackets are statements of an increase or a decrease

Activated targets (44):
- CEBPD (CCAAT enhancer binding protein delta): ExTRI2 (2 up, 0 down); PMID 32601106
- SLC27A2 (solute carrier family 27 member 2): ExTRI2; PMID 23826075
- PLCXD1 (phosphatidylinositol specific phospholipase C X domain containing 1): ExTRI2; PMID 23826075
- SNHG12 (small nucleolar RNA host gene 12): ExTRI2 (2 up, 0 down); PMID 35597996
- SHPRH (SNF2 histone linker PHD RING helicase): ExTRI2 (2 up, 0 down); PMID 34606908
- RORA (RAR related orphan receptor A): ExTRI2; PMID 32598934
- STC1 (stanniocalcin 1): ExTRI2 (2 up, 0 down); PMID 31676369
- MAP1A (microtubule associated protein 1A): ExTRI2; PMID 22697792
- IGHD (immunoglobulin heavy constant delta): ExTRI2; PMID 20671152
- PRDM1 (PR/SET domain 1): ExTRI2; PMID 35927251
- ENPP1 (ectonucleotide pyrophosphatase/phosphodiesterase 1): ExTRI2; PMID 23826075
- FOXP4 (forkhead box P4): ExTRI2 (3 up, 0 down); PMID 34970490, 36313704
- MAGOHB (mago homolog B, exon junction complex subunit): ExTRI2 (2 up, 0 down); PMID 23358417
- MAFA (MAF bZIP transcription factor A): ExTRI2; PMID 26180087
- NEUROD1 (neuronal differentiation 1): ExTRI2; PMID 23826075
- SEMA3B (semaphorin 3B): ExTRI2 (2 up, 0 down); PMID 30656427, 37975495
- FOXP3 (forkhead box P3): ExTRI2; PMID 28759003
- VIM (vimentin): ExTRI2; PMID 29532228
- HOXC6 (homeobox C6): ExTRI2 (2 up, 0 down); PMID 21683083
- CEBPB (CCAAT enhancer binding protein beta): ExTRI2 (2 up, 0 down); PMID 32601106
- HBB (hemoglobin subunit beta): ExTRI2; PMID 17707229
- BECN1 (beclin 1): ExTRI2; PMID 28295288
- PPARG (peroxisome proliferator activated receptor gamma): ExTRI2; PMID 37891333, 32601106
- SOX2 (SRY-box transcription factor 2): ExTRI2; PMID 27059328
- JAG1 (jagged canonical Notch ligand 1): ExTRI2; PMID 35392173
- SCARB1 (scavenger receptor class B member 1): ExTRI2 (2 up, 0 down); PMID 23192982
- CEBPA (CCAAT enhancer binding protein alpha): ExTRI2; PMID 32601106
- AR (androgen receptor): ExTRI2; PMID 28609657
- CEP55 (centrosomal protein 55): ExTRI2 (2 up, 0 down); PMID 35597996
- MYOD1 (myogenic differentiation 1): ExTRI2; PMID 19329572
- MAGOH (mago homolog, exon junction complex subunit): ExTRI2; PMID 27059328
- HOXC10 (homeobox C10): ExTRI2; PMID 22143955
- LGR5 (leucine rich repeat containing G protein-coupled receptor 5): ExTRI2 (2 up, 0 down); PMID 31849331
- MMP9 (matrix metallopeptidase 9): ExTRI2; PMID 19219072
- PIGP (phosphatidylinositol glycan anchor biosynthesis class P): ExTRI2 (2 up, 0 down); PMID 22483804
- MAP1LC3B (microtubule associated protein 1 light chain 3 beta): ExTRI2; PMID 28295288
- MAFB (MAF bZIP transcription factor B): ExTRI2; PMID 26180087
- EGF (epidermal growth factor): ExTRI2 (2 up, 0 down); PMID 36594087
- PDK4 (pyruvate dehydrogenase kinase 4): ExTRI2; PMID 22697792
- MYF5 (myogenic factor 5): ExTRI2; PMID 19329572
- ERN1 (endoplasmic reticulum to nucleus signaling 1): ExTRI2; PMID 28284523
- RGS2 (regulator of G protein signaling 2): ExTRI2; PMID 22697792
- JAG2 (jagged canonical Notch ligand 2): ExTRI2; PMID 35392173
- NOTCH1 (notch receptor 1): ExTRI2 (2 up, 0 down); PMID 35392173

Repressed targets (4):
- SMAD7 (SMAD family member 7): ExTRI2; PMID 29532228
- CDH1 (cadherin 1): ExTRI2; PMID 29532228
- RFK (riboflavin kinase): ExTRI2 (3 up, 1 down); PMID 36162497, 36799538
- IL33 (interleukin 33): ExTRI2 (0 up, 2 down); PMID 35927251

Targets with no sign in the literature, given a positive sign by the database's default rules (19):
- BCL2 (BCL2 apoptosis regulator): ExTRI2; PMID 17429066
- CORO1A (coronin 1A): ExTRI2; PMID 30256410
- DCTN6 (dynactin subunit 6): ExTRI2; PMID 22713656
- GREB1 (growth regulating estrogen receptor binding 1): ExTRI2; PMID 31744881
- HOXA5 (homeobox A5): ExTRI2; PMID 22713656
- HOXA7 (homeobox A7): ExTRI2; PMID 18082152
- HOXB7 (homeobox B7): ExTRI2; PMID 22713656
- HOXC13 (homeobox C13): ExTRI2; PMID 19922474
- IL20 (interleukin 20): ExTRI2; PMID 27806114
- INS (insulin): ExTRI2; PMID 35293157
- MGMT (O-6-methylguanine-DNA methyltransferase): ExTRI2; PMID 37286866
- MYC (MYC proto-oncogene, bHLH transcription factor): ExTRI2; PMID 16510874
- MYOG (myogenin): ExTRI2; PMID 20716948
- PCNA (proliferating cell nuclear antigen): ExTRI2; PMID 16951254
- PIK3C2B (phosphatidylinositol-4-phosphate 3-kinase catalytic subunit type 2 beta): ExTRI2; PMID 27932267
- ROCK2 (Rho associated coiled-coil containing protein kinase 2): ExTRI2; PMID 24472332
- RUNX2 (RUNX family transcription factor 2): ExTRI2; PMID 30256410
- SHROOM3 (shroom family member 3): ExTRI2; PMID 24472332
- TAL1 (TAL bHLH transcription factor 1, erythroid differentiation factor): ExTRI2; PMID 37379322
